Exosome-mediated trafficking of pattern recognition ligands and their engagement of endosomal and surface TLRs: a hub for IRF and NFKB signaling (a) Cytosolic/nuclear dsDNA accumulation (e
Exosomal nanocarriers of immune fate: molecular insights into cancer immunity, pathogen defense, and emerging immunotherapies. Kamoru A Adedokun, et al. Clin Exp Immunol. 2026;220(1). PMC12961962, F2

Exosome-mediated trafficking of pattern recognition ligands and their engagement of endosomal and surface TLRs: a hub for IRF and NF-κB signaling (a) Cytosolic/nuclear dsDNA accumulation (e.g. tumor, stress, and damage, infection)—trafficking to endosome (via autophagy-like or vesicular pathways) [not shown]—endosomal TLR9 activation (binds CpG-rich dsDNA)—MyD88—IRF3,7/NF-kB activations: (i) IRF3,7→ Type I IFNs (IFN-α and IFN-β): miRNA induction (e.g. IFN-inducible miRs like miR-155 and miR-146a) → packaging into exosomes → exported to recipient cells (ii) NF-kB activation → pro-inflammatory cytokines (e.g. IL-6 and TNF-α). (b) Donor cell (exosome released) → [exosome + miRNA/DNAs] encapsulated → recipient cell (via endocytosis) → TLR7/8 or RISC pathways. (C) Exosomal ssDNA: Donor tumor/immune cell → exosome (encapsulated ssDNA) → recipient dendritic cell → [endocytosis → endolysosome] → TLR9 activation → IRF7 + NF-κB signaling → IFN-α, TNF-α production; Exosomal miRNAs (e.g. miR-21, miR-29a): Donor tumor cell → exosome (miR-21/29a) → recipient immune cell (mouse DCs or human MoDCs) → [endocytosis → endosome] → TLR7 (mouse)/TLR8 (human) → MyD88-Dependent NF-κB Pathway → IL-6, TNF-α, type I IFNs; Exosomal dsDNA (e.g. mtDNA or viral DNA): Tumor/virus-infected cell → [exosome (dsDNA)] → recipient pDCs/macrophages →; (i) endosomal route: dsDNA → TLR9 → IRF7 + NF-κB → IFN-α/β, or (ii) → cytosolic route: dsDNA escape → cGAS-STING Pathway → Type I IFNs. (d) Through MyD88 and TRIF signaling, TLRs, such as TLR4 within exosomes, can be transported from donor cells to recipient cells, resulting in TLR-4 functioning cells that are responsive to LPS. Created in BioRender. Adedokun, K. (2025) https://BioRender.com/kplhpvj

Candidate Homo sapiens genes, from OCR of the figure and alias matching: MYD88, TLR9, TLR3, IRF3, IRF7
